syringetin + S-adenosyl-L-methionine = 3,3',5'-O-trimethylmyricetin + S-adenosyl-L-homocysteine + H(+)
Rhea reaction RHEA:74767

Left side:
- syringetin [syringetin(1−)]: CHEBI:58412; formula C17H13O8, charge -1; SMILES COc1cc(-c2oc3cc(O)cc(O)c3c(=O)c2[O-])cc(OC)c1O
- S-adenosyl-L-methionine [S-adenosyl-L-methionine zwitterion]: CHEBI:59789; formula C15H23N6O5S, charge 1; SMILES C[S+](CC[C@H]([NH3+])C(=O)[O-])C[C@H]1O[C@@H](n2cnc3c(N)ncnc32)[C@H](O)[C@@H]1O
Right side:
- 3,3',5'-O-trimethylmyricetin [3,3',5'-O-trimethylmyricetin 7-olate]: CHEBI:194075; formula C18H15O8, charge -1; SMILES COc1cc(-c2oc3cc([O-])cc(O)c3c(=O)c2OC)cc(OC)c1O
- S-adenosyl-L-homocysteine [S-adenosyl-L-homocysteine zwitterion]: CHEBI:57856; formula C14H20N6O5S, charge 0; SMILES Nc1ncnc2c1ncn2[C@@H]1O[C@H](CSCC[C@H]([NH3+])C(=O)[O-])[C@@H](O)[C@H]1O
- H(+) [hydron]: CHEBI:15378; formula H, charge 1; SMILES [H+]
Reaction SMILES (left to right): COC1=CC(C2=C([O-])C(=O)C3=C(C=C(O)C=C3O)O2)=CC(OC)=C1O.C[S+](CC[C@H]([NH3+])C(=O)[O-])C[C@H]1O[C@@H](N2C=NC3=C2N=CN=C3N)[C@H](O)[C@@H]1O>>COC1=CC(C2=C(OC)C(=O)C3=C(C=C([O-])C=C3O)O2)=CC(OC)=C1O.NC1=NC=NC2=C1N=CN2[C@@H]1O[C@H](CSCC[C@H]([NH3+])C(=O)[O-])[C@@H](O)[C@H]1O.[H+]
Status: approved, chemically balanced.
Gene Ontology function: GO:0102442 syringetin 3-O-methyltransferase activity
Cross-references: MetaCyc RXN-13920

Enzymes curated in Swiss-Prot (2 proteins, 2 organisms):
- Solanum habrochaites (Wild tomato) (Lycopersicon hirsutum): MOMT3, Myricetin 3-O-methyltransferase 3 (M9Z1G5; physiological direction left-to-right; experimental; PMID:22711283)
- Solanum lycopersicum (Tomato) (Lycopersicon esculentum): MOMT3, Myricetin 3-O-methyltransferase 3 (A0A3Q7HYF0; physiological direction left-to-right; experimental; PMID:22711283)

Literature: PMID:22711283
